# METTL1
Type: protein
Organism: Homo sapiens
Identifier: Q9UBP6
Protein name: tRNA (guanine-N(7)-)-methyltransferase

Curated causal relations that act on it:
1. AKT (protein family: AKT1, AKT2, AKT3) down-regulates METTL1 by phosphorylation at Ser27 (YYRQRAHsNPMADHT).
  Evidence (PMID 3627513; Homo sapiens): The trna methylase mettl1 is phosphorylated and inactivated by pkb and rsk in vitro and in cells
2. AKT1 (RAC-alpha serine/threonine-protein kinase) down-regulates METTL1 by phosphorylation at Ser27 (YYRQRAHsNPMADHT).
  Evidence (PMID 3627513; Homo sapiens): The trna methylase mettl1 is phosphorylated and inactivated by pkb and rsk in vitro and in cells
3. RPS6K (protein family: RPS6KA5, RPS6KA4, RPS6KA3, RPS6KA2, RPS6KA1) down-regulates METTL1 by phosphorylation at Ser27 (YYRQRAHsNPMADHT).
  Evidence (PMID 15861136; Homo sapiens, HEK-293 cell, HeLa cell): Pkb and ribosomal s6 kinase (rsk) both phosphorylated mettl1 at ser27 in vitro.
4. RPS6KA1 (Ribosomal protein S6 kinase alpha-1) down-regulates METTL1 by phosphorylation at Ser27 (YYRQRAHsNPMADHT).
  Evidence (PMID 15861136; Homo sapiens, HEK-293 cell, HeLa cell): Pkb and ribosomal s6 kinase (rsk) both phosphorylated mettl1 at ser27 in vitro.